MNXR194432: reaction in the MetaNetX namespace

Reaction: CMP (MNXM1103302) + a neolactoside IV(3)-alpha-NeuAc-nLc4Cer (MNXM163289) + H(+) (MNXM1) = CMP-N-acetyl-beta-neuraminate (MNXM1103953) + a neolactoside nLc4Cer (MNXM162661)
Mass and charge balanced.
Compounds:
- CMP (MNXM1103302; chebi:60377), C9H12N3O8P, charge -2, SMILES NC1=NC(=O)N([C@@H]2O[C@H](COP(=O)([O-])[O-])[C@@H](O)[C@H]2O)C=C1
- a neolactoside IV(3)-alpha-NeuAc-nLc4Cer (MNXM163289; chebi:90390), C41H66N3O31*2, charge -1, SMILES [*]C(=O)N[C@@H](CO[C@@H]1O[C@H](CO)[C@@H](O[C@@H]2O[C@H](CO)[C@H](O)[C@H](O[C@@H]3O[C@H](CO)[C@@H](O[C@@H]4O[C@H](CO)[C@H](O)[C@H](O[C@]5(C(=O)[O-])C[C@H](O)[C@@H](NC(C)=O)[C@H]([C@H](O)[C@H](O)CO)O5)[C@H]4O)[C@H](O)[C@H]3NC(C)=O)[C@H]2O)[C@H](O)[C@H]1O)[C@@H]([*])O
- H(+) (MNXM1; mnx:PROTON), H, charge 1, SMILES [H+]
- CMP-N-acetyl-beta-neuraminate (MNXM1103953; chebi:57812), C20H29N4O16P, charge -2, SMILES CC(=O)N[C@H]1[C@H]([C@H](O)[C@H](O)CO)O[C@](OP(=O)([O-])OC[C@H]2O[C@@H](N3C=CC(N)=NC3=O)[C@H](O)[C@@H]2O)(C(=O)[O-])C[C@@H]1O
- a neolactoside nLc4Cer (MNXM162661; chebi:90376), C30H50N2O23*2, charge 0, SMILES [*]C(=O)N[C@@H](CO[C@@H]1O[C@H](CO)[C@@H](O[C@@H]2O[C@H](CO)[C@H](O)[C@H](O[C@@H]3O[C@H](CO)[C@@H](O[C@@H]4O[C@H](CO)[C@H](O)[C@H](O)[C@H]4O)[C@H](O)[C@H]3NC(C)=O)[C@H]2O)[C@H](O)[C@H]1O)[C@@H]([*])O

The same reaction in each source database:
- Rhea 65432: a neolactoside nLc4Cer + CMP-N-acetyl-beta-neuraminate = a neolactoside IV(3)-alpha-NeuAc-nLc4Cer + CMP + H(+)
